Reaction: L-asparagine (MNXM1107821) [side 1] + L-cysteine (MNXM738068) [side 2] = L-asparagine (MNXM1107821) [side 2] + L-cysteine (MNXM738068) [side 1]
Mass and charge balanced. Transport between compartments.
Compounds:
- L-asparagine (MNXM1107821; chebi:58048), C4H8N2O3, charge 0, SMILES NC(=O)C[C@H]([NH3+])C(=O)[O-]
- L-cysteine (MNXM738068; chebi:35235), C3H7NO2S, charge 0, SMILES [NH3+][C@@H](CS)C(=O)[O-]

The same reaction in each source database:
- BiGG: L-Cysteine [cytosol] + L-Asparagine [extracellular] = L-Asparagine [cytosol] + L-Cysteine [extracellular]
- VMH: L-asparagine [cytosol] + L-cysteine [extracellular] => L-asparagine [extracellular] + L-cysteine [cytosol]

Names: Amino Acid-Polyamine-Organocation (APC)
EC numbers: 2.A.3.8.1
Source identifiers: BiGG r1637, VMH r1637
MetaNetX MNXR105583
